Reaction: mithramycin (MNXM12269) [side 1] + H(+) (MNXM1) [side 2] + ADP (MNXM40333) [side 2] + phosphate (MNXM9) [side 2] = mithramycin (MNXM12269) [side 2] + ATP (MNXM3) [side 2] + H2O (WATER) [side 2]
Mass and charge balanced. Transport between compartments.

The same reaction in each source database:
- ModelSEED: H2O [inside] + ATP [inside] + Plicamycin [inside] = ADP [inside] + Phosphate [inside] + H+ [inside] + Plicamycin [outside]

Names: xenobiotic-transporting ATPase; 3.6.3.44-RXN.ce.metaexp.CPD-13955_CPD-13955; ATP phosphohydrolase (steroid-exporting); ATP phosphohydrolase (xenobiotic-exporting); MDR protein; P-glycoprotein; PDR protein; multidrug-resistance protein; pleiotropic-drug-resistance protein; steroid-transporting ATPase
EC numbers: 3.6.3.44 (Transferred entry: 7.6.2.2)
Source identifiers: ModelSEED rxn18785
MetaNetX MNXR175087
